CWC15 (Homo sapiens): relations recorded in Comparative Toxicogenomics Database
This database curates links between chemicals and genes. Its gene-to-gene pairs are inferred by rule, often only because both genes are linked to the same chemical, so the cited papers may not show a direct effect.

CWC15 is affected by CGP 52608 [PMID 28238834]; N(alpha)-methyl-L-tryptophan [PMID 31054353]; aflatoxin B1 [PMID 27153756]; atrazine [PMID 22378314, 25929836]; bisphenol A [PMID 25181051, 29275510, 33221593]; butan-1-ol [PMID 29432896]; copper(II) sulfate [PMID 19549813]; dicrotophos [PMID 28302478]; doxorubicin [PMID 29803840]; isobutanol [PMID 29432896]; ozone [PMID 35430440]; valproic acid [PMID 25979313].
CWC15 is in a complex with RORA.